1-indanol
Mus musculus, Comparative Toxicogenomics Database, MeSH C016515

Interactions in context:
- AKR1C19 protein results in increased oxidation of 1-indanol (PMID 15930748)

Effects on cell and tissue processes:
- [triptolide affects regulation of metabolic process] which results in increased abundance of 1-indanol, in Liver (PMID 32835833)
